Left side:
- asc-C9-CoA [ascr#10-CoA(4−)]: CHEBI:139617; formula C36H58N7O21P3S, charge -4; SMILES C[C@H](CCCCCCC(=O)SCCNC(=O)CCNC(=O)[C@H](O)C(C)(C)COP(=O)([O-])OP(=O)([O-])OC[C@H]1O[C@@H](n2cnc3c(N)ncnc32)[C@H](O)[C@@H]1OP(=O)([O-])[O-])O[C@@H]1O[C@@H](C)[C@H](O)C[C@H]1O
- O2 [dioxygen]: CHEBI:15379; formula O2, charge 0; SMILES O=O
Right side:
- asc-DeltaC9-CoA [ascr#3-CoA(4−)]: CHEBI:139706; formula C36H56N7O21P3S, charge -4; SMILES C[C@H](CCCC/C=C/C(=O)SCCNC(=O)CCNC(=O)[C@H](O)C(C)(C)COP(=O)([O-])OP(=O)([O-])OC[C@H]1O[C@@H](n2cnc3c(N)ncnc32)[C@H](O)[C@@H]1OP(=O)([O-])[O-])O[C@@H]1O[C@@H](C)[C@H](O)C[C@H]1O
- H2O2 [hydrogen peroxide]: CHEBI:16240; formula H2O2, charge 0; SMILES OO
Reaction SMILES (left to right): C[C@H](CCCCCCC(=O)SCCNC(=O)CCNC(=O)[C@H](O)C(C)(C)COP(=O)([O-])OP(=O)([O-])OC[C@H]1O[C@@H](N2C=NC3=C2N=CN=C3N)[C@H](O)[C@@H]1OP(=O)([O-])[O-])O[C@@H]1O[C@@H](C)[C@H](O)C[C@H]1O.O=O>>C[C@H](CCCC/C=C/C(=O)SCCNC(=O)CCNC(=O)[C@H](O)C(C)(C)COP(=O)([O-])OP(=O)([O-])OC[C@H]1O[C@@H](N2C=NC3=C2N=CN=C3N)[C@H](O)[C@@H]1OP(=O)([O-])[O-])O[C@@H]1O[C@@H](C)[C@H](O)C[C@H]1O.[H]OO[H]
Status: approved, chemically balanced.

Enzymes curated in Swiss-Prot (2 proteins, 1 organisms):
- Caenorhabditis elegans: acox-1.4, Acyl-coenzyme A oxidase acox-1.4 (O62139; curator inference; PMID:29537254, PMID:29863473); acox-1.1, Acyl-coenzyme A oxidase acox-1.1 (O62140; experimental; PMID:25775534, PMID:27551084, PMID:29863473)

Literature: PMID:27551084, PMID:25775534, PMID:29863473

These participants make up RHEA:66224: asc-C9-CoA + O2 = asc-DeltaC9-CoA + H2O2
Gene Ontology function: GO:0003997 acyl-CoA oxidase activity
Specific form of: a 2,3-saturated acyl-CoA + O2 = a (2E)-enoyl-CoA + H2O2 (RHEA:38959)
